# Phloroglucinol
KEGG drug group DG00050

[Class]
- Neuropsychiatric agent
- DG01497  Catechol O-methyltransferase inhibitor

[Members]
- D00152  Phloroglucinol (JAN)
- D08369  Polyphloroglucinol phosphate

[Comment]
- ATC code: A03AX12
